Organism: Homo sapiens
Assembly: Heterodimer

Components:
PIK3CD (Phosphatidylinositol 4,5-bisphosphate 3-kinase catalytic subunit delta isoform, UniProt O00329), 1 copy
PIK3R2 (Phosphatidylinositol 3-kinase regulatory subunit beta, UniProt O00459), 1 copy

Disease: Activated PIK3-delta syndrome [MONDO:0018338]: Activated PI3Kdelta syndrome (APDS; also called PASLI disease) is a primary immunodeficiency caused by hyperactive PI3Kdelta signalling and resultant T cell senescence and/or death and impaired antibody responses. APDS is generally characterized by recurrent sinopulmonary infections with structural lung damage, viraemia with herpes family viruses, lymphoproliferative disease and increased risk of B cell malignancies.
EC: 2.7.1.153
Rhea reactions: RHEA:21292
hu.MAP: huMAP3_05061.1
Evidence: biological system reconstruction evidence based on inference from background scientific knowledge used in manual assertion (ECO:0005547)
References: PMID 20379207, PMID 24587488

Complex: Phosphatidylinositol 3-kinase complex class IA, p110delta/p85beta
Complex Portal accession: CPX-5980

Uses 1-phosphatidyl-1D-myo-inositol 4,5-bisphosphate/PI(4,5)P2 (CHEBI:18348) as a substrate to generate the product 1-phosphatidyl-1D-myo-inositol 3,4,5-trisphosphate/PI(3,4,5)P3 (CHEBI:16618) which initiates major signaling pathways downstream. Performs a central role in cellular signaling, mediating responses to growth factors and extracellular stimuli. Expressed predominantly in leukocytes, where it mediates immune responses. Gain-of-function mutations in the phosphoinositide 3-kinase (PI3K) genes PIK3CD and PIK3R1 can cause a combined immunodeficiency syndrome, referred to as activated PI3Kdelta syndrome (APDS).

Properties: PI3Ks are divided into 3 classes based on sequence homology between catalytic subunits and substrate specificity. The class I PI3Ks are further subdivided into two subclasses based on their regulatory subunits, with class IA consisting of three catalytic subunits (p110alpha (PIK3CA), beta(PIK3CB), and delta(PIK3CD)) which associate as obligate heterodimers with one of five different regulatory subunits (p85alpha (PIK3R1), p55alpha(PIK3R1), p50alpha(PIK3R1), p85beta(PIK3R2), and p55gamma(PIK3R3)) collectively referred to as p85, while the class IB consists of a single catalytic subunit, p110gamma (PIK3CG), that can associate with either of two regulatory subunits, p87 (PIK3R6) and p101(PIK3R5). The regulatory subunit maintains the catalytic subunit in an inactive state. Once RTKs are activated, the regulatory subunit binds phosphorylated sites on these receptors via its SH2 domain, leading to activation of the catalytic subunit.

Gene Ontology: B cell differentiation (GO:0030183); immune response (GO:0006955); T cell differentiation (GO:0030217); phosphatidylinositol 3-kinase complex, class IA (GO:0005943); 1-phosphatidylinositol-4-phosphate 3-kinase activity (GO:0035005)